Pathway figure: MAPK signalling pathway and its inhibitors
Paper: Cutaneous Side Effects of Targeted Therapy and Immunotherapy for Advanced Melanoma. Irene Russo, et al. Scientifica (Cairo). 2018;2018:5036213. PMC6332919, F1
Possible Homo sapiens genes, matched automatically to the figure's text: BRAF, MAPK3, MAP2K1, MAPK1, MAP2K2, NRAS
